Reactions of a pathway with the enzymes measured for them
1. Phosphoenolpyruvate + Protein histidine <-> Pyruvate + Protein N-phosphohistidine
   phosphoenolpyruvate---protein phosphotransferase (EC 2.7.3.9): Escherichia coli ptsI (P08839); Salmonella typhimurium ptsI (P0A249); Staphylococcus carnosus ptsI (P23533)
   inhibitors (-): (E)-3-Chloro-phosphoenolpyruvate; (Z)-3-Chloro-phosphoenolpyruvate; (Z)-3-Fluoro-phosphoenolpyruvate; (Z)-3-Methyl-phosphoenolpyruvate; Acetylphosphonate; Methylacetylphosphonate; Oxalate
   cofactors: Co2+; Mg2+; Mn2+
2. Protein histidine + (E)-3-Chloro-phosphoenolpyruvate <-> Protein N-phosphohistidine + 3-Chloropyruvate
   phosphoenolpyruvate---protein phosphotransferase (EC 2.7.3.9): Escherichia coli ptsI (P08839)
3. Protein histidine + (Z)-3-Methyl-phosphoenolpyruvate <-> Protein N-phosphohistidine + 2-Oxobutyrate
   phosphoenolpyruvate---protein phosphotransferase (EC 2.7.3.9): Escherichia coli ptsI (P08839); Salmonella typhimurium ptsI (P0A249)
   inhibitors (-): Oxalate
4. Protein histidine + (Z)-3-Fluoro-phosphoenolpyruvate <-> Protein N-phosphohistidine + 3-Fluoropyruvate
   phosphoenolpyruvate---protein phosphotransferase (EC 2.7.3.9): Escherichia coli ptsI (P08839)
   inhibitors (-): Oxalate
5. Protein histidine + (Z)-3-Chloro-phosphoenolpyruvate <-> Protein N-phosphohistidine + 3-Chloropyruvate
   phosphoenolpyruvate---protein phosphotransferase (EC 2.7.3.9): Escherichia coli ptsI (P08839)
   inhibitors (-): (E)-3-Chloro-phosphoenolpyruvate; (Z)-3-Fluoro-phosphoenolpyruvate; (Z)-3-Methyl-phosphoenolpyruvate; Oxalate; Phosphoenolpyruvate

Pathway: Phosphotransferase system (PTS) (SABIO-RK).